Pathway: dTTP biosynthesis
Organism: Shewanella denitrificans (strain OS217 / ATCC BAA-1090 / DSM 15013)

Class: Pyrimidine metabolism

Member: Thymidylate synthase, gene thyA (Sden_2779), UniProt Q12KG8, EC 2.1.1.45
  dUMP + (6R)-5,10-methylene-5,6,7,8-tetrahydrofolate = 7,8-dihydrofolate + dTMP [RHEA:12104]
  Location: Cytoplasm
  Function: Catalyzes the reductive methylation of 2'-deoxyuridine-5'-monophosphate (dUMP) to 2'-deoxythymidine-5'-monophosphate (dTMP) while utilizing 5,10-methylenetetrahydrofolate (mTHF) as the methyl donor and reductant in the reaction, yielding dihydrofolate (DHF) as a by-product. This enzymatic reaction provides an intracellular de novo source of dTMP, an essential precursor for DNA biosynthesis.
  Evidence for the pathway: by sequence model
